Stilbenoid, diarylheptanoid and gingerol biosynthesis (pathway)

ModelSEED model template for archaea, version 6. Each reaction is followed by the functional roles that bring it into a model.

3 H+ + 3 Malonyl-CoA + 4-Coumaroyl-CoA => 4 CoA + 4 CO2 + Resveratrol (rxn01180; conditional)
3 H+ + 3 Malonyl-CoA + Cinnamoyl-CoA => 4 CoA + 4 CO2 + Pinosylvin (rxn01814; conditional)
UDP-glucose + Curcumin <=> UDP + Curcumin monoglucoside (rxn13967; conditional)
UDP-glucose + Curcumin monoglucoside <=> UDP + Curcumin diglucoside (rxn14103; conditional)